Pathway: D-ribose degradation
Organism: Shigella boydii serotype 4 (strain Sb227)

Class: Carbohydrate metabolism

Sub-pathway: D-ribose 5-phosphate from beta-D-ribopyranose
Step 1 of 2: D-ribose pyranase, gene rbsD (SBO_3762), UniProt Q31UM5, EC 5.4.99.62
  beta-D-ribopyranose = beta-D-ribofuranose [RHEA:25432]
  Location: Cytoplasm
  Evidence for the pathway: by sequence model
